SynGO synapse annotation of Rgs7
Organism: Mus musculus
Type: Gene Ontology causal activity model
Rationale: Figure 4: Electron micrographs of the stratum radiatum of the hippocampal CA1 region showing immunoparticles for Rgs7, as detected using a pre-embedding immunogold method. Synaptic localization was mostly to postsynapses with sparse labeling (5% of total particles) at presynaptic sites. Futher, extensive dendritic labeling was observed.. Experimental description: M&M: "Six young adult (P30) OF-1 mice obtained from the Animal House Facility at the School of Medicine of the University of Castilla-La Mancha were used in immunohistochemical experiments at the light and electron microscopic level." "Affinity-purified rabbit anti-Rgs7 and rabbit anti-Gβ5 were generated and characterized previously (Cao et al., 2008; Xie et al., 2012)." PMID:18842904 PMID:21766168
Gene products: Rgs7

Annotated activities:
1. activity of Rgs7 [electron microscopy, immunodetection assay: PMID 23804514]
   occurs in: presynaptic membrane (part of hippocampal formation) [PMID 23804514]